A KEGG ortholog group

Functional classification
KEGG Orthology (KO) > Brite Hierarchies > Protein families: genetic information processing > Transfer RNA biogenesis
Transfer RNA biogenesis > Eukaryotic type > tRNA modification factors > Elongator related proteins

Name of this ortholog: protein KTI12
KEGG ortholog K15456
Symbol: KTI12

Genes in model organisms
Homo sapiens (human): KTI12
Mus musculus (house mouse): Kti12
Drosophila melanogaster (fruit fly): CG3587
Caenorhabditis elegans (nematode): Y57G11C.43
Saccharomyces cerevisiae (budding yeast): KTI12
Arabidopsis thaliana (thale cress): DRL1
Rattus norvegicus (rat): Kti12
Danio rerio (zebrafish): kti12
Schizosaccharomyces pombe (fission yeast): kti12

References
Huang B et al. An early step in wobble uridine tRNA modification requires the Elongator complex. RNA 11:424-36 (2005) doi:10.1261/rna.7247705
